MNXR182366: cis-abscisic alcohol monooxygenase

Reaction: NADP(+) (MNXM5) + O2 (MNXM735438) + abscisic alcohol (MNXM739535) = 2-cis-(+)-abscisate (MNXM725931) + NADPH (MNXM738702) + H2O (WATER)
Not balanced or not checked.
Compounds:
- NADP(+) (MNXM5; chebi:58349), C21H25N7O17P3, charge -3, SMILES NC(=O)C1=CC=C[N+]([C@@H]2O[C@H](COP(=O)([O-])OP(=O)([O-])OC[C@H]3O[C@@H](N4C=NC5=C4N=CN=C5N)[C@H](OP(=O)([O-])[O-])[C@@H]3O)[C@@H](O)[C@H]2O)=C1
- O2 (MNXM735438; chebi:15379), O2, charge 0, SMILES O=O
- abscisic alcohol (MNXM739535; chebi:22145), C15H22O3, charge 0, SMILES CC1=CC(=O)CC(C)(C)[C@@]1(O)/C=C/C(C)=C\CO
- 2-cis-(+)-abscisate (MNXM725931; chebi:37569), C15H19O4, charge -1, SMILES CC1=CC(=O)CC(C)(C)[C@@]1(O)/C=C/C(C)=C\C(=O)[O-]
- NADPH (MNXM738702; chebi:57783), C21H26N7O17P3, charge -4, SMILES NC(=O)C1=CN([C@@H]2O[C@H](COP(=O)([O-])OP(=O)([O-])OC[C@H]3O[C@@H](N4C=NC5=C4N=CN=C5N)[C@H](OP(=O)([O-])[O-])[C@@H]3O)[C@@H](O)[C@H]2O)C=CC1
- H2O (WATER; mnx:WATER), H2O, charge 0, SMILES [H]O[H]
EC numbers: 1.14.13.-

The same reaction in each source database:
- ModelSEED rxn37457 (cis-abscisic alcohol monooxygenase; RXN4FS-22.c.metaexp.NADP_NADPH): NADP + O2 + Abscisic alcohol = H2O + NADPH + (-)-ABA
